octachlorostyrene
Mus musculus, Comparative Toxicogenomics Database, MeSH C014138

Octachlorostyrene results in increased expression of mRNA:
- Cyp1a1, Cyp1a2, Cyp2b10, Sult1a1, Ugt1a6a (PMID 19525444)

Octachlorostyrene results in increased activity of protein:
- Cyp1a1, Cyp1a2 (PMID 19525444)

Octachlorostyrene results in increased expression of protein:
- Nr1i3 (PMID 19525444)

Interactions in context:
- AHR protein inhibits the reaction [octachlorostyrene results in increased activity of SULT1A1 protein] (PMID 19525444)
- AHR protein inhibits the reaction [octachlorostyrene results in increased activity of UGT1A6A protein] (PMID 19525444)
- AHR protein inhibits the reaction [octachlorostyrene results in increased expression of CYP2B10 mRNA] (PMID 19525444)
- AHR protein inhibits the reaction [octachlorostyrene results in increased expression of NR1I3 protein] (PMID 19525444)
- AHR protein inhibits the reaction [octachlorostyrene results in increased expression of SULT1A1 mRNA] (PMID 19525444)
- AHR protein inhibits the reaction [octachlorostyrene results in increased expression of UGT1A6A mRNA] (PMID 19525444)
- octachlorostyrene inhibits the reaction [Lipopolysaccharides results in increased expression of IFNB1 mRNA] (PMID 18177342)
- octachlorostyrene inhibits the reaction [Lipopolysaccharides results in increased activity of NFKB1 protein] (PMID 17015962)
